EC 6.3.2.2: glutamate-cysteine ligase (BRENDA) (part 6 of 12)
Reaction: ATP + L-glutamate + L-cysteine = ADP + phosphate + gamma-L-glutamyl-L-cysteine
kcat/KM in Escherichia coli: 4.3 mM-1 s-1 for L-glutamate (pH 8.0, 25°C, wild-type enzyme, in presence of DTT) [Kumar 2013]; 4.5 mM-1 s-1 for L-glutamate (pH 8.0, 25°C, mutant C106S,C164S,C205S,C223S,C357S,C433S,C439S, in presence of DTT) [Kumar 2013]; 6.9 mM-1 s-1 for L-glutamate (pH 8.0, 25°C, mutant C106S/C164S/C205S/C223S/C357S/C372S/C395S/C433S/C439S/S372C/S395Y) [Kumar 2013]; 7.4 mM-1 s-1 for L-glutamate (pH 8.0, 25°C, mutant C106S/C164S/C205S/C223S/C357S/C372S/C395S/C433S/C439S/C372S/S395W) [Kumar 2013]; 7.4 mM-1 s-1 for L-glutamate (pH 8.0, 25°C, mutant C106S/C164S/C205S/C223S/C357S/C372S/C395S/C433S/C439S/R374Q/V375F) [Kumar 2013]; 8.1 mM-1 s-1 for L-glutamate (pH 8.0, 25°C, wild-type enzyme) [Kumar 2013]; 8.5 mM-1 s-1 for L-glutamate (pH 8.0, 25°C, mutant C106S,C164S,C205S,C223S,C357S,C433S,C439S) [Kumar 2013]; 46.6 mM-1 s-1 for ATP (pH 8.0, 25°C, mutant C106S/C164S/C205S/C223S/C357S/C372S/C395S/C433S/C439S/S372C/S395Y) [Kumar 2013]; 62.4 mM-1 s-1 for ATP (pH 8.0, 25°C, wild-type enzyme, in presence of DTT) [Kumar 2013]; 120.4 mM-1 s-1 for ATP (pH 8.0, 25°C, mutant C106S,C164S,C205S,C223S,C357S,C433S,C439S, in presence of DTT) [Kumar 2013]; 127.1 mM-1 s-1 for ATP (pH 8.0, 25°C, mutant C106S/C164S/C205S/C223S/C357S/C372S/C395S/C433S/C439S/C372S/S395W) [Kumar 2013]; 142.9 mM-1 s-1 for ATP (pH 8.0, 25°C, mutant C106S/C164S/C205S/C223S/C357S/C372S/C395S/C433S/C439S/R374Q/V375F) [Kumar 2013]; 172.9 mM-1 s-1 for L-cysteine (pH 8.0, 25°C, wild-type enzyme, in presence of DTT) [Kumar 2013]; 198.8 mM-1 s-1 for L-cysteine (pH 8.0, 25°C, mutant C106S/C164S/C205S/C223S/C357S/C372S/C395S/C433S/C439S/C372S/S395W) [Kumar 2013]; 199.1 mM-1 s-1 for L-cysteine (pH 8.0, 25°C, mutant C106S/C164S/C205S/C223S/C357S/C372S/C395S/C433S/C439S/S372C/S395Y) [Kumar 2013]; 222 mM-1 s-1 for L-cysteine (pH 8.0, 25°C, mutant C106S,C164S,C205S,C223S,C357S,C433S,C439S, in presence of DTT) [Kumar 2013]; 288.6 mM-1 s-1 for L-cysteine (pH 8.0, 25°C, mutant C106S/C164S/C205S/C223S/C357S/C372S/C395S/C433S/C439S/R374Q/V375F) [Kumar 2013]; 335 mM-1 s-1 for ATP (pH 8.0, 25°C, wild-type enzyme) [Kumar 2013]; 396.9 mM-1 s-1 for L-cysteine (pH 8.0, 25°C, mutant C106S,C164S,C205S,C223S,C357S,C433S,C439S) [Kumar 2013]; 397 mM-1 s-1 for ATP (pH 8.0, 25°C, mutant C106S,C164S,C205S,C223S,C357S,C433S,C439S) [Kumar 2013]; 466 mM-1 s-1 for L-cysteine (pH 8.0, 25°C, wild-type enzyme) [Kumar 2013]
Specific activity in Escherichia coli: 31 µmol/min/mg [Huang 1988, Kumagai 1982]; 3.6 µmol/min/mg [Watanabe 1986]; 0.031 µmol/min/mg (recombinant wild-type enzyme) [Kwak 1998]; 0.05 µmol/min/mg (recombinant mutant S495T) [Kwak 1998]; 0.051 µmol/min/mg (recombinant mutant A494V and mutant A494L) [Kwak 1998]; 51 µmol/min/mg (purified enzyme) [Kelly 2002]
Function in Escherichia coli: evolution (in eukaryotes gamma -glutamylcysteine synthetase and glutathione synthetase, EC 6.3.2.3, activities are encoded by two distinct enzymes In some prokaryotes, such as Escherichia coli and Vibrio cholerae, separate enzymes exist for these two reactions. However, in some prokaryotes, such as Streptococcus agalactiae, Pasteurella multicoda and Listeria monocytogenes, both of these activities are encoded by a single bifunctional enzyme, GshF. Evolution of gamma-GCS has occurred by convergent evolution in three different lineages with no significant sequence similarities between the lineages, the Escherichia coli enzyme belongs to lineage I) [Kumar 2013]; metabolism (biosynthesis of GSH occurs by two sequential ATP-dependent enzymatic steps. The first enzyme, gamma -glutamylcysteine synthetase ligates glutamate and cysteine to yield gamma -glutamylcysteine. Glutathione synthetase, EC 6.3.2.3, the second enzyme, then catalyses the addition of glycine to yield glutathione) [Kumar 2013]; physiological function (gamma-GCS is rate-limiting catalyzing the regulated step of GSH biosynthesis, being both transcriptionally and post-translationally regulated, post-translational regulation of the gamma-GCS enzyme by the redox environment) [Kumar 2013]; physiological function (gamma-glutamylcysteine synthetase (gamma-ECS) is a key enzyme in the biosynthesis pathway of glutathione (GSH), the precursor of phytochelatins. The overexpression of the bacterial gamma-glutamylcysteine synthetase in Populus tremula x Populus alba mediates changes in cadmium influx, allocation and detoxification in poplar, analysis of net Cd2+ influx in association with H+/Ca2+, Cd tolerance, and the underlying molecular and physiological mechanisms, overview. GSH-mediated induction of the transcription of genes involved in Cd2+ transport and detoxification) [He 2015]
Localisation in Escherichia coli: cytosol [He 2015]
Variants in Escherichia coli: H150A (mutant enzyme His150Ala without enzymatic activity) [Inoue 1993]; C106S (site-directed mutagenesis, exchange of surface exposed cysteine residue for improved crystallization) [Hibi 2002]; C164S (site-directed mutagenesis, exchange of surface exposed cysteine residue for improved crystallization) [Hibi 2002]; C205S (site-directed mutagenesis, exchange of surface exposed cysteine residue for improved crystallization) [Hibi 2002]; C223S (site-directed mutagenesis, exchange of surface exposed cysteine residue for improved crystallization) [Hibi 2002]; construction of a quadruple mutant of the enzyme termed gamma-GCS4CS [Hibi 2002]; A494G (site-specific mutagenesis, 53% increased activity compared to wild-type enzyme) [Kwak 1998]; A494L (site-specific mutagenesis, 65% increased activity compared to wild-type enzyme) [Kwak 1998]; A494V (site-specific mutagenesis, 66% increased activity compared to wild-type enzyme) [Kwak 1998]; natural K-12 mutant B possesses a Gly at position 494 compared to Ala for the K-12 wild-type enzyme, the initiation codon exchange mutant shows increased activity [Kwak 1998]; S495T (site-specific mutagenesis, 62% increased activity compared to wild-type enzyme) [Kwak 1998]; C 164S (site-directed mutagenesis, complementation of the gcs yeast mutant strain ABC 1195) [Kumar 2013]; C106S (site-directed mutagenesis, complementation of the gcs yeast mutant strain ABC 1195) [Kumar 2013]; C106S/C164S/C205S/C223S (site-directed mutagenesis, complementation of the gcs yeast mutant strain ABC 1195) [Kumar 2013]; C106S/C164S/C205S/C223S/C357S/C372S/C395S/C433S/C439S (site-directed mutagenesis, inactive mutant) [Kumar 2013]; C106S/C164S/C205S/C223S/C357S/C372S/C395S/C433S/C439S/C372S/S395W (site-directed mutagenesis, no complementation of the gcs yeast mutant strain ABC 1195) [Kumar 2013]; C106S/C164S/C205S/C223S/C357S/C372S/C395S/C433S/C439S/C372S/S395Y (site-directed mutagenesis, no complementation of the gcs yeast mutant strain ABC 1195) [Kumar 2013]; C106S/C164S/C205S/C223S/C357S/C372S/C395S/C433S/C439S/R374Q (site-directed mutagenesis, no complementation of the gcs yeast mutant strain ABC 1195) [Kumar 2013]; C106S/C164S/C205S/C223S/C357S/C372S/C395S/C433S/C439S/R374Q/V375F (site-directed mutagenesis, complementation of the gcs yeast mutant strain ABC 1195, the mutant enzyme lacking cysteine residues shows a decreased in vivo half-life) [Kumar 2013]; C106S/C164S/C205S/C223S/C357S/C372S/C395S/C433S/C439S/S372C/S395W (site-directed mutagenesis, complementation of the gcs yeast mutant strain ABC 1195) [Kumar 2013]
Variants in Escherichia coli: C106S/C164S/C205S/C223S/C357S/C372S/C395S/C433S/C439S/S372C/S395Y (site-directed mutagenesis, complementation of the gcs yeast mutant strain ABC 1195) [Kumar 2013]; C106S/C164S/C205S/C223S/C357S/C372S/C395S/C433S/C439S/S372F/C395S (site-directed mutagenesis, no complementation of the gcs yeast mutant strain ABC 1195) [Kumar 2013]; C106S/C164S/C205S/C223S/C357S/C372S/C395S/C433S/C439S/S372F/S395C (site-directed mutagenesis, complementation of the gcs yeast mutant strain ABC 1195) [Kumar 2013]; C106S/C164S/C205S/C223S/C357S/C372S/C395S/C433S/C439S/S372W/S395C (site-directed mutagenesis, complementation of the gcs yeast mutant strain ABC 1195) [Kumar 2013]; C106S/C164S/C205S/C223S/C357S/C372S/C395S/C433S/C439S/V375F (site-directed mutagenesis, complementation of the gcs yeast mutant strain ABC 1195) [Kumar 2013]; C106S/C164S/C205S/C223S/C357S/C372S/C433S/C439S (site-directed mutagenesis, no complementation of the gcs yeast mutant strain ABC 1195) [Kumar 2013]; C106S/C164S/C205S/C223S/C357S/C433S/C439S (site-directed mutagenesis, complementation of the gcs yeast mutant strain ABC 1195) [Kumar 2013]; C106S/C164S/C205S/C223S/C433S/C439S (site-directed mutagenesis, complementation of the gcs yeast mutant strain ABC 1195) [Kumar 2013]; C205S (site-directed mutagenesis, complementation of the gcs yeast mutant strain ABC 1195) [Kumar 2013]; C223S (site-directed mutagenesis, complementation of the gcs yeast mutant strain ABC 1195) [Kumar 2013]; C433S/C439S (site-directed mutagenesis, complementation of the gcs yeast mutant strain ABC 1195) [Kumar 2013]; overexpression of Escherichia coli gamma-glutamylcysteine synthetase in the cytosol of Populus tremula x Populus alba produces higher glutathione (GSH) concentrations in leaves, thereby indicating the potential for cadmium (Cd) phytoremediation. Analysis of net Cd2+ influx in association with H+/Ca2+, Cd tolerance, and the underlying molecular and physiological mechanisms, overview. Transgenic plants have higher Cd2+ uptake rates and elevated transcript levels of several genes involved in Cd2+ transport and detoxification compared with wild-type poplar plants. Transgenic plants exhibit greater Cd2+ accumulation in the aerial parts than wild-type plants in response to Cd2+ exposure. Transgenic poplars show lower concentrations of superoxide anions and H2O2, higher concentrations of total thiols, GSH and oxidized GSH in roots and/or leaves, and stimulated foliar GSH reductase activity compared with wild-type plants. The transgenic plants are more tolerant of 0.1 mM Cd2+ than wild-type plants, probably due to the GSH-mediated induction of the transcription of genes involved in Cd2+ transport and detoxification [He 2015]
Subunits in Escherichia coli: monomer (1 * 56000, SDS-PAGE) [Huang 1988]; monomer (1 * 55000, SDS-PAGE) [Watanabe 1986]; monomer (1 * 58200) [Griffith 1999]
Molecular weight in Escherichia coli: 56000 Da (gel filtration, native PAGE) [Huang 1988]; 55000 Da (gel filtration) [Watanabe 1986]; 58200 Da (1 * 58200) [Griffith 1999]
pH optimum in Escherichia coli: 8.5 [Watanabe 1986]; 7.5 (assay at) [Hiratake 2002]; 8.2 (assay at) [Kelly 2002]; 8 (assay at) [Kumar 2013]
Temperature optimum in Escherichia coli: 45 °C [Watanabe 1986]; 37 °C (assay at) [Hiratake 2002, Kelly 2002]; 25 °C (assay at) [Kumar 2013]
pH stability in Escherichia coli: 7 (55°C, 35 min, 50% loss of activity) [Watanabe 1986]
Thermal stability in Escherichia coli: 55 °C (pH 7.0, 35 min, 50% loss of activity) [Watanabe 1986]
Storage in Escherichia coli: -80°C, enzyme is very stable at [Griffith 1999]; -20°C, purified enzyme, 25% glycerol, stable for several months [Kelly 2002]
Crystal structure in Escherichia coli: 22.6 mg/ml purified enzyme, wild-type or mutant, hanging drop vapour diffusion method, equal volume of protein and reservoir solution, reservoir solution: 3.9 M sodium formate, pH 7.4, equilibration with reservoir solution at 293K, X-ray diffraction structure determination and analysis at 2.8 A resolution [Hibi 2002]; sitting-drop vapor diffusion method, crystal structure of unliganded enzyme and enzyme complexed with a sulfoximine-based transition-state analog inhibitor at resolutions of 2.5 and 2.1 A, respectively. In the crystal structure of the complex, the bound inhibitor is phosphorylated at the sulfoximido nitrogen and is coordinated to three Mg2+ ions [Hibi 2004]
Cloning in Escherichia coli: expression of wild-type and mutant enzymes in Escherichia coli JM109 [Hibi 2002]; DNA sequence determination and analysis [Griffith 1999]; gene gshI with unusual initiation codon UUG, expression of wild-type and mutant enzymes in strain BH5262 [Kwak 1998]; expression in poplar [Herschbach 2010]; gene gshA, phylogenetic tree analysis of GCS lineage I, expression of C-terminally His-tagged wild-type and mutants in Escherichia coli strain BL21(DE3) or Origami from pTEF416, subcloning in Escherichia coli strain DH5alpha, complementation of Saccharomyces cerevisiae gsh deficient strain ABC1195 [Kumar 2013]; enzyme overexpression in Populus tremula x Populus alba (INRA female clone 717 1-B4) leaf cytosol, analysis of net Cd2+ influx in association with H+/Ca2+, Cd tolerance, and the underlying molecular and physiological mechanisms, overview [He 2015]
Purification in Escherichia coli: recombinant wild-type and mutant enzymes from Escherichia coli [Hibi 2002]; from strain JM109, to homogeneity [Kelly 2002]
Application in Escherichia coli: medicine (the enzyme is a target for development of potential therapeutic agents) [Hibi 2002]; synthesis (resting cells of Escherichia coli expressing gamma-glutamylcysteine synthetase, with ATP regeneration through glycolysis, synthesize 12.1 mM theanine in 18 h from 429 mM ethylamine) [Miyake 2009]; agriculture (comparison of three transgenic poplar lines over-expressing the Escherichia coli gamma-glutamylcysteine synthetase. The three lines differ in their expression levels of the transgene and in the accumulation of gamma-glutamylcysteine and glutathione in leaves, roots and phloem exudates. The lowest transgene expression level is observed in line Lggs6 which shows an increased growth, an enhanced rate of photosynthesis and a decreased excitation pressure. Line Lggs12 shows the highest transgene expression level, highest gamma-glutamylcysteine accumulation in leaves and highest glutathione enrichment in phloem exudates and roots. This line also exhibits a reduced growth, and after a prolonged growth of 4.5 months, symptoms of leaf injury) [Herschbach 2010]
Names used in Escherichia coli: gamma-GCS [Hibi 2002, Griffith 1999, Katoh 1998, Hiratake 2002, Kelly 2002]; gamma-Glutamylcysteine synthetase [Hibi 2002, Griffith 1999, Katoh 1998, Hiratake 2002, Kwak 1998, Kelly 2002, Hibi 2004, Kumar 2013, He 2015]; gammaGCS [Hibi 2004]; gamma -GCS [Kumar 2013]; Gamma-ECS [He 2015]; GshA [He 2015]

Protein in Mus musculus: studied in [Reid 1997, Kang 1999, Toroser 2005, Botta 2004, Chen 2005, Diaz 2004, Yang 2007, Botta 2006, Nagashima 2007, Kobayashi 2010, Thompson 2009, Shinohara 2010, Gao 2010, Backos 2010, Backos 2011, Sikalidis 2014, Foeller 2013]; SP_0465 (A0A0H2UNM8), Gclc (P97494) (SP_0465 (A0A0H2UNM8): light, regulatory subunit; Gclc (P97494): heavy, catalytic subunit) [Griffith 1999]; 2 subunits encoded by 2 genes [Wild 2000]; Gclc (P97494) [Toroser 2006]; genes gclC and gclM [Bea 2008]; gene gclC and gclM, encoding the catalytic and the modifier subunit [Botta 2008]; deer mice [Wu 2008]; genes gclC and gclM encoding the two subunits of the enzyme [Franklin 2008]; Gclc (P97494), Gclm (O09172) (genes GCLC and GCLM encoding catalytic heavy chain subunit and modifier light chain subunits) [Akaboshi 2014]
Reaction and mechanism in Mus musculus: ATP + L-glutamate + L-cysteine = ADP + phosphate + gamma-L-glutamyl-L-cysteine (enzyme-bound reaction intermediate is a gamma-glutamyl-phosphate, active site cysteine, mechanism) [Griffith 1999]
Natural substrates and products in Mus musculus: ATP + L-Glu + L-Cys => ADP + phosphate + gamma-L-Glu-L-Cys (rate limiting and first step in glutathione biosynthesis, GSH metabolism, overview) [Griffith 1999]; GSH synthesis is controlled by the amount of enzyme, L-cysteine and by feedback inhibition exerted by GSH [Griffith 1999]; ATP + L-Glu + L-Cys => ADP + phosphate + gamma-L-Glu-L-Cys (rate-limiting step in glutathione biosynthesis, regulation mechanism) [Wild 2000]; ATP + L-Glu + L-Cys -> ADP + phosphate + gamma-L-Glu-L-Cys (first and rate-limiting step in glutathione biosynthesis) [Kang 1999]; rate-limiting enzyme in GSH biosynthesis [Toroser 2005, Chen 2005]; ATP + L-glutamate + L-cysteine -> ADP + phosphate + gamma-L-glutamyl-L-cysteine (rate-limiting enzyme in GSH synthesis. Overexpression of the catalytic and modifier subunits of the enzyme leads to enhanced GCL activity and resistance to TNF-induced apoptosis. Maintenance of mitochondrial integrity is a major mechanism of protection against TNF-induced apoptosis in Hepa-1 cells overexpressing the enzyme) [Botta 2004]; ATP + L-glutamate + L-cysteine -> ADP + phosphate + gamma-L-glutamyl-L-cysteine (rate-limiting enzyme in the glutathione biosynthesis pathway) [Yang 2007]; ATP + L-glutamate + L-cysteine -> ADP + phosphate + gamma-L-glutamyl-L-cysteine (the mechanism of modulation of eukaryotic gamma-glutamylcysteine ligase enzymes may include specific binding of ligands such as pyridine dinucleotide phosphates and reversible protein phosphorylation) [Toroser 2006]; ARE-driven gene expression of Gclc via a MEK/Nrf2 pathway can help to protect macrophages from oxidative stress due to hyperhomocysteinemia [Bea 2008]; ATP + L-glutamate + L-cysteine -> ADP + phosphate + gamma-L-glutamyl-L-cysteine (first step in glutathione biosynthesis) [Botta 2008]; ATP + L-glutamate + L-cysteine -> ADP + phosphate + gamma-L-glutamyl-L-cysteine (rate-limiting enzyme in glutathione biosynthesis) [Wu 2008]; ATP + L-glutamate + L-cysteine -> ADP + phosphate + gamma-L-glutamyl-L-cysteine (first rate-limiting step in GSH biosynthesis, GCL is a major determinant of cellular GSH levels, pathway overview) [Franklin 2008]; post-translational regulation of GCL, overview [Franklin 2008]; ATP + L-glutamate + L-cysteine -> ADP + phosphate + L-glutamyl-L-cysteine [Sikalidis 2014]; ATP + L-glutamate + L-cysteine -> ADP + phosphate + gamma-L-glutamyl-L-cysteine [Foeller 2013, Akaboshi 2014]
Substrates and products in Mus musculus: ATP + L-Glu + L-Cys -> ADP + phosphate + gamma-L-Glu-L-Cys [Reid 1997, Kang 1999]; ATP + L-Glu + L-Cys => ADP + phosphate + gamma-L-Glu-L-Cys [Griffith 1999, Wild 2000]; ATP + L-Glu + L-2-aminobutyrate -> ADP + phosphate + L-Glu-2-aminobutyrate [Kang 1999]; ATP + L-glutamate + L-cysteine -> ADP + phosphate + gamma-L-glutamyl-L-cysteine [Toroser 2005, Chen 2005, Toroser 2006, Botta 2008, Wu 2008]; ATP + L-glutamate + L-cysteine -> ADP + phosphate + gamma-L-glutamyl-L-cysteine (GCL-mediated phosphorylation of L-glutamate creating the activated enzyme-bound gamma-glutamylphosphate intermediate) [Franklin 2008]
Cofactors in Mus musculus: ATP (the gamma-phosphate is located close to the glutamate binding site by the glycine-rich P-loop, built by the motif M(A/G)FGMGXXCLQ, to facilitate the formation of the enzyme-bound reaction intermediate gamma-glutamyl-phosphate) [Griffith 1999]; ATP [Wild 2000, Kang 1999, Botta 2008, Wu 2008, Sikalidis 2014, Foeller 2013, Akaboshi 2014]; ATP (required) [Franklin 2008]
Metals and ions in Mus musculus: Mg2+ (required) [Toroser 2006, Franklin 2008, Akaboshi 2014]; Mg2+ [Botta 2008, Wu 2008]; As3+ (As3+ coordinately upregulates GCL catalytic subunit and GCL modifier subunit mRNA levels resulting in increased GCL subunit protein expression, holoenzyme formation, and activity. As3+ increases the rate of transcription of both the GCL catalytic subunit and GCL modifier subunit genes and induces the posttranscriptional stabilization of GCL modifier subunit mRNA. The antioxidant N-acetylcysteine abolishes As3+-induced GCL catalytic subunit expression and attenuates induction of GCL modifier subunit. As3+ induction of GCL catalytic subunit and GCL modifier subunit is also differentially regulated by the MAPK signaling pathways and occurrs independent of the Nrf1/2 transcription factors) [Thompson 2009]
Activators (+) in Mus musculus: adriamycin (induces expression of heavy subunit) [Wild 2000]; AP-1 (transcription factor induces enzyme expression) [Wild 2000]; interleukin-1 beta (induces expression of heavy subunit) [Wild 2000]; methylmercuric hydroxide (induces expression of heavy subunit) [Wild 2000]; ionization radiation induces expression of heavy subunit, effect of miscellaneous treatments on enzyme mRNA expression, overview [Wild 2000]; pyrrolidine dithiocarbamate (induces expression of heavy and light subunit) [Wild 2000]; induction of Gclc by homocysteine, ARE4 plays a direct role in mediating the induction, Nrf2 signalling is critical in homocysteine-induced activation of ARE4, overview [Bea 2008]; L-cysteine (varying glutamic acid concentrations from 5 to 80 mM do not affect GCL activities markedly, whereas cysteine concentrations from 2.5 to 40 mM influence GCL activities substantially in a tissue-dependent manner, about 20 mM L-Cys is optimal in the different tissue, overview. Low doses activate high doses inhibits the enzyme) [Wu 2008]; subunit GCLM increases the Vmax and Kcat of subunit GCLC, and decreases the Km for glutamate and ATP [Franklin 2008]
Inhibitors (-) in Mus musculus: cysteamine (rapid inactivation, reversible by thiols) [Griffith 1999]; GSH (feedback inhibition) [Griffith 1999]; methionine sulfoximine [Griffith 1999]; no inhibition by alpha-ethyl-methionine sulfoximine [Griffith 1999]; NO [Griffith 1999]; S-butyl-DL-homocysteine-SR-sulfoximine [Griffith 1999]; GSH (feedback inhibition, acts on the heavy catalytic subunit) [Wild 2000]; GSH (noncompetitive versus L-glutamate or ATP) [Toroser 2005, Chen 2005]; GSH [Yang 2007]; MgATP2- (although the enzyme preparation shows a strict requirement for MgATP2- for gamma-glutamylcysteine synthesis, preincubation of the homogenates under phosphorylating conditions with MgATP2- also causes a maximal inhibition of 94%, 77%, 85%, 87%, 83% and 95% in cerebellum, hippocampus, brainstem, striatum, cortex and heart) [Toroser 2006]; glutathione (the cataytic subunit GCLC is feddback inhibited by GSH) [Botta 2008]; L-cysteine (varying glutamic acid concentrations from 5 to 80 mM do not affect GCL activities markedly, whereas cysteine concentrations from 2.5 to 40 mM influence GCL activities substantially in a tissue-dependent manner, about 20 mM L-Cys is optimal in the different tissue, overview. Low doses activate high doses inhibits the enzyme) [Wu 2008]; buthionine sulfoximine (GCL mediates the phosphorylation of buthionine sulfoximine, which is required for its tight and irreversible binding to the active site of GCL) [Franklin 2008]; glutathione (feedback inhibition, subunit GCLM increases the Ki for GSH-mediated feedback inhibition of GCL, competitive to glutamate) [Franklin 2008]; oxidative stress dramatically affects GCL holoenzyme formation and activity [Franklin 2008]; acetaminophen (treatment promotes the loss of glutamate cysteine ligase in liver. Activation of glycogen synthase kinase 3beta is a key mediator of the initial phase of acetaminophen-induced liver injury through modulating GCL and Mcl-1 degradation, as well as JNK activation in liver. The silencing of glycogen synthase kinase 3beta decreases the loss of hepatic GCL, and promotes greater GSH recovery in liver following acetaminophen treatment) [Shinohara 2010]; 4-hydroxy-2-nonenal (treatment with 4-hydroxy-2-nonenal results in the dose-dependent adduction of both monomeric GCLC and GCLM. 4-Hydroxy-2-nonenal-mediated adduction of monomeric GCLC results in a dose-dependent increase in GCLC enzymatic activity. Treatment of GCL holoenzyme causes a dose-dependent decrease in GCL activity. 4-Hydroxy-2-nonenal-mediated inhibition of GCL holoenzyme activity is associated with a reduction in the levels of heterodimeric GCL holoenzyme complex due to increase in high molecular weight complexes. 4-Hydroxy-2-nonenal modification simultaneously activates monomeric GCLC activity and prevents its ability to heterodimerize with GCLM and form functional GCL holoenzyme) [Backos 2011]
Inhibitors (-) in Mus musculus: buthionine sulfoximine (an irreversible GCL inhibitor, abolishes the beta-carotene-induced GSH increase without affecting the beta-carotene-induced GCL protein expression) [Akaboshi 2014]; glutathione (compared with the holoenzyme, the catalytic GCLc monomer shows lower enzymatic activity but higher sensitivity to feedback inhibition by GSH) [Akaboshi 2014]
Ki in Mus musculus: 0.3 mM for GSH (Kis, 37°C, pH 7.2, catalytic subunit GCLC, versus L-glutamate) [Toroser 2005, Chen 2005]; 0.4 mM for GSH (Kii, 37°C, pH 7.2, catalytic subunit GCLC, versus ATP) [Toroser 2005, Chen 2005]; 0.8 mM for GSH (Kii, 37°C, pH 7.2, catalytic subunit GCLC, versus L-glutamate) [Toroser 2005, Chen 2005]; 0.8 mM for GSH (Kis, 37°C, pH 7.2, holoenzyme, versus L-glutamate) [Toroser 2005, Chen 2005]; 1.3 mM for GSH (Kis, 37°C, pH 7.2, catalytic subunit GCLC, versus ATP) [Toroser 2005, Chen 2005]; 3.1 mM for GSH (Kii, 37°C, pH 7.2, holoenzyme, versus L-glutamate) [Toroser 2005, Chen 2005]; 3.9 mM for GSH (Kii, 37°C, pH 7.2, holoenzyme, versus ATP) [Toroser 2005, Chen 2005]; 6.5 mM for GSH (Kis, 37°C, pH 7.2, holoenzyme, versus ATP) [Toroser 2005, Chen 2005]
KM in Mus musculus: 0.22 mM for L-cysteine (37°C, pH 7.2, holoenzyme) [Toroser 2005, Chen 2005]; 0.27 mM for L-cysteine (37°C, pH 7.2, catalytic subunit GCLC) [Toroser 2005, Chen 2005]; 0.48 mM for L-glutamate (37°C, pH 7.2, holoenzyme) [Toroser 2005, Chen 2005]; 0.87 mM for ATP (37°C, pH 7.2, holoenzyme) [Toroser 2005, Chen 2005]; 1.6 mM for L-glutamate (37°C, pH 7.2, catalytic subunit GCLC) [Toroser 2005, Chen 2005]; 5 mM for ATP (37°C, pH 7.2, catalytic subunit GCLC) [Toroser 2005, Chen 2005]
kcat in Mus musculus: 1.9 s-1 for L-glutamate (37°C, pH 7.2, catalytic subunit GCLC) [Toroser 2005]; 1.9 s-1 for L-cysteine (37°C, pH 7.2, catalytic subunit GCLC) [Toroser 2005]; 1.9 s-1 for ATP (37°C, pH 7.2,catalytic subunit GCLC) [Toroser 2005]; 8.2 s-1 for ATP (37°C, pH 7.2, holoenzyme) [Toroser 2005]; 8.2 s-1 for L-glutamate (37°C, pH 7.2, holoenzyme) [Toroser 2005]; 8.2 s-1 for L-cysteine (37°C, pH 7.2, holoenzyme) [Toroser 2005]

References:
[Huang 1988] Huang, C.S.; Moore, W.R.; Meister, A. On the active site thiol of gamma-glutamylcysteine synthetase: relationship to catalysis, inhibition, and regulation (1988), Proc. Natl. Acad. Sci. USA, 85, 2464-2468.
[Watanabe 1986] Watanabe, K.; Murata, K.; Kimura, A. Purification and characterization of gamma-glutamylcysteine synthetase of Escherichia coli B (1986), Agric. Biol. Chem., 50, 1925-1930.
[Kumagai 1982] Kumagai, H.; Nakayama, R.; Tochikura, T. gamma-Glutamylcysteine synthetase from Proteus mirabilis (1982), Agric. Biol. Chem., 46, 1301-1309.
[Inoue 1993] Inoue, Y.; Iba, Y.; Yano, H.; Murata, K.; Kimura, A. Functional analysis of the gamma-glutamylcysteine synthetase of Escherichia coli B: effect of substitution of His-150 to Ala (1993), Appl. Microbiol. Biotechnol., 38, 473-477.
[Reid 1997] Reid, L.L.; Botta, D.; Lu, Y.; Gallagher, E.P.; Kavanagh, T.J. Molecular cloning and sequencing of the cDNA encoding the catalytic subunit of mouse glutamate-cysteine ligase (1997), Biochim. Biophys. Acta, 1352, 233-237.
[Hibi 2002] Hibi, T.; Hisada, H.; Nakatsu, T.; Kato, H.; Oda, J. Escherichia coli B gamma-glutamylcysteine synthetase: modification, purification, crystallization and preliminary crystallographic analysis (2002), Acta Crystallogr. Sect. D, 58, 316-318.
[Griffith 1999] Griffith, O.W.; Mulcahy, R.T. The enzymes of glutathione synthesis: gamma-glutamylcysteine synthetase (1999), Adv. Enzymol. Relat. Areas Mol. Biol., 73, 209-267.
[Katoh 1998] Katoh, M.; Hiratake, J.; Oda, J.i. ATP-dependent inactivation of Escherichia coli gamma-glutamylcysteine synthetase by L-glutamic acid gamma-monohydroxamate (1998), Biosci. Biotechnol. Biochem., 62, 1455-1457.
[Hiratake 2002] Hiratake, J.; Irie, T.; Tokutake, N.; Oda, J.i. Recognition of a cysteine substrate by E. coli gamma-glutamylcysteine synthetase probed by sulfoximine-based transition-state analogue inhibitors (2002), Biosci. Biotechnol. Biochem., 66, 1500-1514.
[Wild 2000] Wild, A.C.; Mulcahy, R.T. Regulation of gamma-glutamylcysteine synthetase subunit gene expression: insights into transcriptional control of antioxidant defenses (2000), Free Radic. Res., 32, 281-301.
[Kwak 1998] Kwak, J.H.; Nam, Y.S.; Lee, S.Y. Site-specific mutagenesis of the gshI gene for increasing the activity of gamma-glutamylcysteine synthetase in Escherichia coli K-12 (1998), J. Biochem. Mol. Biol., 31, 254-257.
[Kelly 2002] Kelly, B.S.; Antholine, W.E.; Griffith, O.W. Escherichia coli gamma-glutamylcysteine synthetase. Two active site metal ions affect substrate and inhibitor binding (2002), J. Biol. Chem., 277, 50-58.
[Kang 1999] Kang, Y.; Viswanath, V.; Jha, N.; Qiao, X.; Mo, J.Q.; Andersen, J.K. Brain gamma-glutamyl cysteine synthetase (GCS) mRNA expression patterns correlate with regional-specific enzyme activities and glutathione levels (1999), J. Neurosci. Res., 58, 436-441.
[Toroser 2005] Toroser, D.; Sohal, R.S. Kinetic characteristics of native gamma-glutamylcysteine ligase in the aging housefly, Musca domestica L (2005), Biochem. Biophys. Res. Commun., 326, 586-593.
[Botta 2004] Botta, D.; Franklin, C.C.; White, C.C.; Krejsa, C.M.; Dabrowski, M.J.; Pierce, R.H.; Fausto, N.; Kavanagh, T.J. Glutamate-cysteine ligase attenuates TNF-induced mitochondrial injury and apoptosis (2004), Free Radic. Biol. Med., 37, 632-642.
[Chen 2005] Chen, Y.; Shertzer, H.G.; Schneider, S.N.; Nebert, D.W.; Dalton, T.P. Glutamate cysteine ligase catalysis: dependence on ATP and modifier subunit for regulation of tissue glutathione levels (2005), J. Biol. Chem., 280, 33766-33774.
[Hibi 2004] Hibi, T.; Nii, H.; Nakatsu, T.; Kimura, A.; Kato, H.; Hiratake, J.; Oda, J. Crystal structure of gamma-glutamylcysteine synthetase: insights into the mechanism of catalysis by a key enzyme for glutathione homeostasis (2004), Proc. Natl. Acad. Sci. USA, 101, 15052-15057.
[Diaz 2004] Diaz, D.; Krejsa, C.M.; White, C.C.; Charleston, J.S.; Kavanagh, T.J. Effect of methylmercury on glutamate-cysteine ligase expression in the placenta and yolk sac during mouse development (2004), Reprod. Toxicol., 19, 117-129.
[Yang 2007] Yang, Y.; Chen, Y.; Johansson, E.; Schneider, S.N.; Shertzer, H.G.; Nebert, D.W.; Dalton, T.P. Interaction between the catalytic and modifier subunits of glutamate-cysteine ligase (2007), Biochem. Pharmacol., 74, 372-381.
[Toroser 2006] Toroser, D.; Yarian, C.S.; Orr, W.C.; Sohal, R.S. Mechanisms of gamma-glutamylcysteine ligase regulation (2006), Biochim. Biophys. Acta, 1760, 233-244.
[Botta 2006] Botta, D.; Shi, S.; White, C.C.; Dabrowski, M.J.; Keener, C.L.; Srinouanprachanh, S.L.; Farin, F.M.; Ware, C.B.; Ladiges, W.C.; Pierce, R.H.; Fausto, N.; Kavanagh, T.J. Acetaminophen-induced liver injury is attenuated in male glutamate-cysteine ligase transgenic mice (2006), J. Biol. Chem., 281, 28865-28875.
[Nagashima 2007] Nagashima, R.; Sugiyama, C.; Yoneyama, M.; Kuramoto, N.; Kawada, K.; Ogita, K. Acoustic overstimulation facilitates the expression of glutamate-cysteine ligase catalytic subunit probably through enhanced DNA binding of activator protein-1 and/or NF-kappaB in the murine cochlea (2007), Neurochem. Int., 51, 209-215.
[Bea 2008] Bea, F.; Hudson, F.N.; Neff-Laford, H.; White, C.C.; Kavanagh, T.J.; Kreuzer, J.; Preusch, M.R.; Blessing, E.; Katus, H.A.; Rosenfeld, M.E. Homocysteine stimulates antioxidant response element-mediated expression of glutamate-cysteine ligase in mouse macrophages (2008), Atherosclerosis, 203, 105-111.
[Botta 2008] Botta, D.; White, C.C.; Vliet-Gregg, P.; Mohar, I.; Shi, S.; McGrath, M.B.; McConnachie, L.A.; Kavanagh, T.J. Modulating GSH synthesis using glutamate cysteine ligase transgenic and gene-targeted mice (2008), Drug Metab. Rev., 40, 465-477.
[Wu 2008] Wu, H.; White, C.C.; Isanhart, J.P.; McBride, T.J.; Kavanagh, T.J.; Hooper, M.J. Optimization and application of glutamate cysteine ligase measurement in wildlife species (2008), Ecotoxicol. Environ. Saf., 72, 572-578.
[Franklin 2008] Franklin, C.C.; Backos, D.S.; Mohar, I.; White, C.C.; Forman, H.J.; Kavanagh, T.J. Structure, function, and post-translational regulation of the catalytic and modifier subunits of glutamate cysteine ligase (2008), Mol. Aspects Med., 30, 86-98.
[Miyake 2009] Miyake, K.; Kakita, S. A novel catalytic ability of gamma-glutamylcysteine synthetase of Escherichia coli and its application in theanine production (2009), Biosci. Biotechnol. Biochem., 73, 2677-2683.
[Kobayashi 2010] Kobayashi, T.; Watanabe, Y.; Saito, Y.; Fujioka, D.; Nakamura, T.; Obata, J.E.; Kitta, Y.; Yano, T.; Kawabata, K.; Watanabe, K.; Mishina, H.; Ito, S.; Kugiyama, K. Mice lacking the glutamate-cysteine ligase modifier subunit are susceptible to myocardial ischaemia-reperfusion injury (2010), Cardiovasc. Res., 85, 785-795.
[Thompson 2009] Thompson, J.A.; White, C.C.; Cox, D.P.; Chan, J.Y.; Kavanagh, T.J.; Fausto, N.; Franklin, C.C. Distinct Nrf1/2-independent mechanisms mediate As 3+-induced glutamate-cysteine ligase subunit gene expression in murine hepatocytes (2009), Free Radic. Biol. Med., 46, 1614-1625.
[Shinohara 2010] Shinohara, M.; Ybanez, M.D.; Win, S.; Than, T.A.; Jain, S.; Gaarde, W.A.; Han, D.; Kaplowitz, N. Silencing glycogen synthase kinase-3beta inhibits acetaminophen hepatotoxicity and attenuates JNK activation and loss of glutamate cysteine ligase and myeloid cell leukemia sequence 1 (2010), J. Biol. Chem., 285, 8244-8255.
[Gao 2010] Gao, S.S.; Choi, B.M.; Chen, X.Y.; Zhu, R.Z.; Kim, Y.; So, H.; Park, R.; Sung, M.; Kim, B.R. Kaempferol suppresses cisplatin-induced apoptosis via inductions of heme oxygenase-1 and glutamate-cysteine ligase catalytic subunit in HEI-OC1 cell (2010), Pharm. Res., 27, 235-245.
[Herschbach 2010] Herschbach, C.; Rizzini, L.; Mult, S.; Hartmann, T.; Busch, F.; Peuke, A.D.; Kopriva, S.; Ensminger, I. Over-expression of bacterial gamma-glutamylcysteine synthetase (GSH1) in plastids affects photosynthesis, growth and sulphur metabolism in poplar (Populus tremula x Populus alba) dependent on the resulting gamma-glutamylcysteine and glutathione levels (2010), Plant Cell Environ., 33, 1138-1151.
[Backos 2010] Backos, D.S.; Brocker, C.N.; Franklin, C.C. Manipulation of cellular GSH biosynthetic capacity via TAT-mediated protein transduction of wild-type or a dominant-negative mutant of glutamate cysteine ligase alters cell sensitivity to oxidant-induced cytotoxicity (2010), Toxicol. Appl. Pharmacol., 243, 35-45.
[Backos 2011] Backos, D.S.; Fritz, K.S.; Roede, J.R.; Petersen, D.R.; Franklin, C.C. Posttranslational modification and regulation of glutamate-cysteine ligase by the alpha,beta-unsaturated aldehyde 4-hydroxy-2-nonenal (2011), Free Radic. Biol. Med., 50, 14-26.
[Sikalidis 2014] Sikalidis, A.K.; Mazor, K.M.; Lee, J.I.; Roman, H.B.; Hirschberger, L.L.; Stipanuk, M.H. Upregulation of capacity for glutathione synthesis in response to amino acid deprivation: regulation of glutamate-cysteine ligase subunits (2014), Amino Acids, 46, 1285-1296.
[Kumar 2013] Kumar, S.; Kasturia, N.; Sharma, A.; Datt, M.; Bachhawat, A.K. Redox-dependent stability of the gamma-glutamylcysteine synthetase enzyme of Escherichia coli: a novel means of redox regulation (2013), Biochem. J., 449, 783-794.
[Foeller 2013] Foeller, M.; Harris, I.S.; Elia, A.; John, R.; Lang, F.; Kavanagh, T.J.; Mak, T.W. Functional significance of glutamate-cysteine ligase modifier for erythrocyte survival in vitro and in vivo (2013), Cell Death Differ., 20, 1350-1358.
[Akaboshi 2014] Akaboshi, T.; Yamanishi, R. Certain carotenoids enhance the intracellular glutathione level in a murine cultured macrophage cell line by inducing glutamate-cysteine-ligase (2014), Mol. Nutr. Food Res., 58, 1291-1300 .
[He 2015] He, J.; Li, H.; Ma, C.; Zhang, Y.; Polle, A.; Rennenberg, H.; Cheng, X.; Luo, Z.B. Overexpression of bacterial gamma-glutamylcysteine synthetase mediates changes in cadmium influx, allocation and detoxification in poplar (2015), New Phytol., 205, 240-254 .